SM-337
Type: synthetic organic

Targets:
baculoviral IAP repeat containing 2 [BIRC2] (antagonist; pKi 8.8; human; PMID 19049347)
baculoviral IAP repeat containing 3 [BIRC3] (antagonist; pKi 8.4; human; PMID 19049347)
X-linked inhibitor of apoptosis [XIAP] (antagonist; pKi 7.6; human; PMID 19049347)